Relations of Homo sapiens PTGDS in Recon X, through Pathway Commons
These relations were computed from reaction records, so a cited paper may support only one of the underlying steps.

PTGDS catalyses a step that follows the step catalysed by PTGES [PMID 9065498, 9353279, 11847219]; PTGIS [PMID 2120373, 2491846, 9065498, 9353279]; PTGS1 [PMID 1380156, 1907252, 4514999, 7947975, 8093029, 9065498 and 4 more]; PTGS2 [PMID 1380156, 1907252, 4514999, 7947975, 8093029, 9065498 and 5 more]; SLCO2A1 [PMID 8787677, 9065498, 9334206, 9353279, 12507753].
PTGDS catalyses a step that precedes the step catalysed by PTGES [PMID 9065498, 9353279, 11847219]; PTGIS [PMID 2120373, 2491846, 9065498, 9353279]; SLCO2A1 [PMID 8787677, 9065498, 9334206, 9353279, 12507753].
PTGDS controls consumption of prostaglandin D2(1-) [PMID 9065498, 9353279]; prostaglandin H2(1-) [PMID 8093029, 9065498, 9353279].
PTGDS controls production of prostaglandin D2(1-) [PMID 8093029, 9065498, 9353279]; prostaglandin H2(1-) [PMID 9065498, 9353279].